TFPI: pathway-derived functional interactions
Reactome functional interaction network. Organism: Homo sapiens.

- TFPI is functionally linked, without direction, to [same complex, shared input] F10, F3, F7, SDC4.